Glycine and Serine Metabolism in Homo sapiens
Subsystem of Bordbar2011_TissueSpecific-Myocyte_MetablicNetwork (BioModels MODEL1111070002), a genome-scale metabolic model of Homo sapiens. It holds 11 reactions and 13 genes.

1. formaldehyde transport, peroxisomal
   Formaldehyde [cytoplasm] <-> Formaldehyde [peroxisome]

2. phosphoglycerate dehydrogenase
   3-Phospho-D-glycerate + NAD+ <-> 3-Phosphohydroxypyruvate + H+ + NADH  (cytoplasm)
   Genes: NM_006623.2

3. 3-phosphoserine aminotransferase
   3-Phosphohydroxypyruvate + L-Glutamate <-> 2-Oxoglutarate + O-Phospho-L-serine  (cytoplasm)
   Genes: NM_058179.2 or NM_021154.3

4. phosphoserine phosphatase (L-serine), EC 3.1.3.3
   H2O + O-Phospho-L-serine -> Phosphate + L-Serine  (cytoplasm)
   Genes: NM_004577.3

5. glycine hydroxymethyltransferase
   L-Serine + 5,6,7,8-Tetrahydrofolate <-> Glycine + H2O + 5,10-Methylenetetrahydrofolate  (cytoplasm)
   Genes: NM_148918.1 or NM_004169.3

6. glycine transport, peroxisomal
   Glycine [cytoplasm] <-> Glycine [peroxisome]

7. glycine N-methyltransferase
   S-Adenosyl-L-methionine + Glycine -> S-Adenosyl-L-homocysteine + H+ + Sarcosine  (cytoplasm)
   Genes: NM_018960.4

8. Sarcosine transport (peroxisomal)
   Sarcosine [cytoplasm] <-> Sarcosine [peroxisome]

9. sarcosine oxidase
   H2O + O2 + Sarcosine -> Formaldehyde + Glycine + Hydrogen peroxide  (peroxisome)
   Genes: NM_016518.2

10. Sarcosine dehydrogenase (m)
   FAD + H2O + Sarcosine -> FADH2 + Formaldehyde + Glycine  (mitochondrion)
   Genes: NM_007101.2

11. glycine cleavage system, mitochondrial, EC 1.4.4.2, 1.8.1.4, 2.1.2.10
   Glycine + NAD+ + 5,6,7,8-Tetrahydrofolate -> CO2 + 5,10-Methylenetetrahydrofolate + NADH + Ammonium  (mitochondrion)
   Genes: NM_000481.2 and NM_000108.3 and NM_004483.3 and NM_000170.1